Relations of Homo sapiens SRPK2 in Comparative Toxicogenomics Database, through Pathway Commons
Gene-to-gene relations here were derived automatically, often by joining two papers through a shared chemical. They need not mean that one gene acts on the other.

SRPK2 changes the state of SRSF2 [PMID 21157427]; SRSF3 [PMID 23613995]; SRSF5 [PMID 23613995]; SRSF6 [PMID 23613995].
SRPK2 has its state changed by OGA.
SRPK2 is affected by (-)-epigallocatechin 3-gallate [PMID 22079256]; 14-Deoxy-11,12-didehydroandrographolide [PMID 22101062]; Arsenic [PMID 25304211]; N-nitrosodiethylamine [PMID 21527772]; Vitamin E [PMID 19244175]; aristolochic acid A [PMID 33212167]; arsenite(3-) [PMID 23974009]; benzo[a]pyrene [PMID 20064835, 20106945]; benzo[a]pyrene diol epoxide I [PMID 19150397]; bisphenol A [PMID 31601247]; butyric acid [PMID 21555914]; cadmium dichloride [PMID 26472689]; caffeine [PMID 35688186]; cisplatin [PMID 21157427, 23613995]; coumarin [PMID 35688186]; enzyme inhibitor [PMID 23301498]; fulvestrant [PMID 31601247]; ivermectin [PMID 32959892]; lead(0) [PMID 28903495]; methotrexate [PMID 24449571]; methylarsonous acid [PMID 23487506]; naphthoquinone [PMID 23811387]; paracetamol [PMID 22230336]; paraquat [PMID 23613995]; phenobarbital [PMID 19159669].
SRPK2 is affected by potassium chromate [PMID 22079256]; ribonucleotide; sodium arsenite [PMID 30528433]; tert-butyl hydroperoxide [PMID 15336504]; testosterone enanthate [PMID 17440010]; valproic acid [PMID 19101580, 23179753, 25979313, 29154799].